Pathway figure: Zhi-Zi-Chi Decoction Reverses Depressive Behaviors in CUMS Rats by Reducing Oxidative Stress Injury Via Regulating GSH/GSSG Pathway
Paper: Zhi-Zi-Chi Decoction Reverses Depressive Behaviors in CUMS Rats by Reducing Oxidative Stress Injury Via Regulating GSH/GSSG Pathway. Yin Zhang, et al. Front Pharmacol. 2022;13:887890. PMC9021728, F3

Caption: Schematic diagram of the altered differential metabolites and disturbed metabolic pathways.
